ALD2 (SGD:S000004780)
Organism: Saccharomyces cerevisiae S288C
Type: Gene Ontology causal activity model

Annotated activities:
- ALD2 has aldehyde dehydrogenase (NAD+) activity [mutant phenotype: PMID 12586697]
- ALD2 acts in polyamine catabolic process [mutant phenotype: PMID 12586697]
- ALD2 acts in beta-alanine biosynthetic process [mutant phenotype: PMID 12586697]
Other statements:
- ALD2 (located in cytoplasm) [high throughput direct assay: PMID 11914276]